MNXR162942: reaction in the MetaNetX namespace

Reaction: Tetradecanoic acid + 6 FAD + ATP + 7 CoA + 6 NAD(+) = 6 NADH + 7 acetyl-CoA + 6 FADH2 + diphosphate + AMP
Not balanced or not checked.
Compounds:
- Tetradecanoic acid (MNXM1094280; biggM:tetdecacid)
- FAD (MNXM1364149; chebi:57692), C27H33N9O15P2, charge 0, SMILES CC1=CC2=C(C=C1C)N(C[C@H](O)[C@H](O)[C@H](O)COP(=O)(O)OP(=O)(O)OC[C@H]1O[C@@H](N3C=NC4=C3N=CN=C4N)[C@H](O)[C@@H]1O)C1=NC(=O)NC(=O)C1=N2
- ATP (MNXM3; chebi:30616), C10H12N5O13P3, charge -4, SMILES NC1=NC=NC2=C1N=CN2[C@@H]1O[C@H](COP(=O)([O-])OP(=O)([O-])OP(=O)([O-])[O-])[C@@H](O)[C@H]1O
- CoA (MNXM727276; chebi:57287), C21H32N7O16P3S, charge -4, SMILES CC(C)(COP(=O)([O-])OP(=O)([O-])OC[C@H]1O[C@@H](N2C=NC3=C2N=CN=C3N)[C@H](O)[C@@H]1OP(=O)([O-])[O-])[C@@H](O)C(=O)NCCC(=O)NCCS
- NAD(+) (MNXM8; chebi:57540), C21H26N7O14P2, charge -1, SMILES NC(=O)C1=CC=C[N+]([C@@H]2O[C@H](COP(=O)([O-])OP(=O)([O-])OC[C@H]3O[C@@H](N4C=NC5=C4N=CN=C5N)[C@H](O)[C@@H]3O)[C@@H](O)[C@H]2O)=C1
- NADH (MNXM10; chebi:57945), C21H27N7O14P2, charge -2, SMILES NC(=O)C1=CN([C@@H]2O[C@H](COP(=O)([O-])OP(=O)([O-])OC[C@H]3O[C@@H](N4C=NC5=C4N=CN=C5N)[C@H](O)[C@@H]3O)[C@@H](O)[C@H]2O)C=CC1
- acetyl-CoA (MNXM1104266; chebi:57288), C23H34N7O17P3S, charge -4, SMILES CC(=O)SCCNC(=O)CCNC(=O)[C@H](O)C(C)(C)COP(=O)([O-])OP(=O)([O-])OC[C@H]1O[C@@H](N2C=NC3=C2N=CN=C3N)[C@H](O)[C@@H]1OP(=O)([O-])[O-]
- FADH2 (MNXM1105762; chebi:58307), C27H33N9O15P2, charge -2, SMILES CC1=CC2=C(C=C1C)N(C[C@H](O)[C@H](O)[C@H](O)COP(=O)([O-])OP(=O)([O-])OC[C@H]1O[C@@H](N3C=NC4=C3N=CN=C4N)[C@H](O)[C@@H]1O)C1=C(N2)C(=O)NC(=O)N1
- diphosphate (MNXM11; chebi:33019), HO7P2, charge -3, SMILES [H]OP(=O)([O-])OP(=O)([O-])[O-]
- AMP (MNXM728294; chebi:456215), C10H12N5O7P, charge -2, SMILES NC1=NC=NC2=C1N=CN2[C@@H]1O[C@H](COP(=O)([O-])[O-])[C@@H](O)[C@H]1O

The same reaction in each source database:
- BiGG TETDECACID: 7 Acetyl-CoA + AMP C10H12N5O7P + 6 Flavin adenine dinucleotide reduced + 6 Nicotinamide adenine dinucleotide - reduced + Diphosphate = ATP C10H12N5O13P3 + 7 Coenzyme A + 6 Flavin adenine dinucleotide oxidized + 6 Nicotinamide adenine dinucleotide + Tetradecanoic acid
